Pathway figure: Characteristics, regulators and effects of the epithelial-mesenchymal transition (EMT)
Paper: A new role for the PI3K/Akt signaling pathway in the epithelial-mesenchymal transition. Wenting Xu, et al. Cell Adh Migr. 2015 Jul-Aug;9(4):317-324. PMC4594353, F1
Candidate Homo sapiens genes, from OCR of the figure and alias matching: CTNNB1, CDH1, CDH2

Caption: The characteristics, regulators and effects of the epithelial-mesenchymal transition (EMT). The EMT is an orderly process whereby epithelial cells lose their phenotype and gradually acquire the phenotype of mesenchymal cells. This process is accompanied by changes in the physical contacts between cells as well as in cellular polarity, cellular morphology, and biomarkers. The PI3K/Akt signaling pathway cooperates with other signaling pathways, either directly or indirectly, to induce the EMT. This results in enhanced tumor aggressiveness, including proliferation, apoptosis resistance, invasion, metastasis and chemoresistance.
